sma-19 (WB:WBGene00004871)
Organism: Caenorhabditis elegans
Type: Gene Ontology causal activity model

Annotated activities:
- WBGene00004871 acts causally upstream of or within multicellular organism growth [mutant phenotype: PMID 12717735]
- WBGene00004871 acts causally upstream of or within transforming growth factor beta receptor signaling pathway [genetic interaction: PMID 12717735]